MetaCyc pathway: phenylethylamine degradation I

3 reactions in ModelSEED biochemistry, ordered through shared intermediates.

1. rxn01903 | Phenethylamine:oxygen oxidoreductase (deaminating) | H2O + O2 + Phenethylamine => NH3 + H2O2 + alpha-Tolualdehyde | EC 1.4.3.21, 1.4.3.4, 1.4.3.6
2. rxn01840 | Phenylacetaldehyde:NAD+ oxidoreductase | H2O + NAD + alpha-Tolualdehyde <=> NADH + H+ + PACT | EC 1.2.1.39, 1.2.1.5; dG'0 7.1 +/- 0.5 kcal/mol (eQuilibrator)
3. rxn20533 | phenylacetaldehyde:NAD+ oxidoreductase | H2O + NAD + alpha-Tolualdehyde => NADH + 2 H+ + Phenylacetic acid | EC 1.2.1.39; dG'0 -7.9 +/- 0.6 kcal/mol (eQuilibrator)

Classes: Phenylethylamine Degradation; L-phenylalanine Degradation; Phenolic Compound Degradation; Amine and Polyamine Degradation; Proteinogenic Amino Acid Degradation; Amino Acid Degradation; Aromatic Compound Degradation; Degradation/Utilization/Assimilation

Contained in: L-phenylalanine degradation IV (mammalian, via side chain); superpathway of phenylethylamine degradation